Polycomb repressive complex 1 (PRC1, hPRC-H)

Organism: Homo sapiens

Subunits:
Polycomb complex protein BMI-1 (BMI1, UniProt P35226). Component of a Polycomb group (PcG) multiprotein PRC1-like complex, a complex class required to maintain the transcriptionally repressive state of many genes, including Hox genes, throughout development. PcG PRC1 complex acts via chromatin remodeling and modification of histones; it mediates monoubiquitination of histone H2A 'Lys-119', rendering chromatin heritably changed in its expressibility. In the PRC1 complex, it is required to stimulate the E3 ubiquitin-protein ligase activity of RNF2/RING2.
Chromobox protein homolog 2 (CBX2, UniProt Q14781). Component of a Polycomb group (PcG) multiprotein PRC1-like complex, a complex class required to maintain the transcriptionally repressive state of many genes, including Hox genes, throughout development. PcG PRC1 complex acts via chromatin remodeling and modification of histones; it mediates monoubiquitination of histone H2A 'Lys-119', rendering chromatin heritably changed in its expressibility. Involved in sexual development, acting as activator of NR5A1 expression.
E3 SUMO-protein ligase CBX4 (CBX4, UniProt O00257), EC 6.3.2.-. E3 SUMO-protein ligase which facilitates SUMO1 conjugation by UBE2I. Involved in the sumoylation of HNRNPK, a p53/TP53 transcriptional coactivator, hence indirectly regulates p53/TP53 transcriptional activation resulting in p21/CDKN1A expression. Monosumoylates ZNF131.
Chromobox protein homolog 8 (CBX8, UniProt Q9HC52). Component of a Polycomb group (PcG) multiprotein PRC1-like complex, a complex class required to maintain the transcriptionally repressive state of many genes, including Hox genes, throughout development. PcG PRC1 complex acts via chromatin remodeling and modification of histones; it mediates monoubiquitination of histone H2A 'Lys-119', rendering chromatin heritably changed in its expressibility.
Heat shock 70 kDa protein 1A/1B (HSPA1A, UniProt P08107). In cooperation with other chaperones, Hsp70s stabilize preexistent proteins against aggregation and mediate the folding of newly translated polypeptides in the cytosol as well as within organelles. These chaperones participate in all these processes through their ability to recognize nonnative conformations of other proteins. They bind extended peptide segments with a net hydrophobic character exposed by polypeptides during translation and membrane translocation, or following stress-induced damage. In case of rotavirus A infection, serves as a post-attachment receptor for the virus to facilitate entry into the cell
Polyhomeotic-like protein 1 (PHC1, UniProt P78364). Component of a Polycomb group (PcG) multiprotein PRC1-like complex, a complex class required to maintain the transcriptionally repressive state of many genes, including Hox genes, throughout development. PcG PRC1 complex acts via chromatin remodeling and modification of histones; it mediates monoubiquitination of histone H2A 'Lys-119', rendering chromatin heritably changed in its expressibility. Required for proper control of cellular levels of GMNN expression.
Polyhomeotic-like protein 2 (PHC2, UniProt Q8IXK0). Component of a Polycomb group (PcG) multiprotein PRC1-like complex, a complex class required to maintain the transcriptionally repressive state of many genes, including Hox genes, throughout development. PcG PRC1 complex acts via chromatin remodeling and modification of histones; it mediates monoubiquitination of histone H2A 'Lys-119', rendering chromatin heritably changed in its expressibility.
Polyhomeotic-like protein 3 (PHC3, UniProt Q8NDX5). Component of a Polycomb group (PcG) multiprotein PRC1-like complex, a complex class required to maintain the transcriptionally repressive state of many genes, including Hox genes, throughout development. PcG PRC1 complex acts via chromatin remodeling and modification of histones; it mediates monoubiquitination of histone H2A 'Lys-119', rendering chromatin heritably changed in its expressibility.
E3 ubiquitin-protein ligase RING1 (RING1, UniProt Q06587), EC 6.3.2.-. Constitutes one of the E3 ubiquitin-protein ligases that mediate monoubiquitination of 'Lys-119' of histone H2A, thereby playing a central role in histone code and gene regulation. H2A 'Lys-119' ubiquitination gives a specific tag for epigenetic transcriptional repression and participates in X chromosome inactivation of female mammals. Essential component of a Polycomb group (PcG) multiprotein PRC1-like complex, a complex class required to maintain the transcriptionally repressive state of many genes, including Hox genes, throughout development. PcG PRC1 complex acts via chromatin remodeling and modification of histones, rendering chromatin heritably changed in its expressibility. Compared to RNF2/RING2, it does not have the main E3 ubiquitin ligase activity on histone H2A, and it may rather act as a modulator of RNF2/RING2 activity.
E3 ubiquitin-protein ligase RING2 (RNF2, UniProt Q99496), EC 6.3.2.-. E3 ubiquitin-protein ligase that mediates monoubiquitination of 'Lys-119' of histone H2A, thereby playing a central role in histone code and gene regulation. H2A 'Lys-119' ubiquitination gives a specific tag for epigenetic transcriptional repression and participates in X chromosome inactivation of female mammals. May be involved in the initiation of both imprinted and random X inactivation. Essential component of the Polycomb group (PcG) multiprotein PRC1 complex, a complex required to maintain the transcriptionally repressive state of many genes, including Hox genes, throughout development. PcG PRC1 complex act via chromatin remodeling and modification of histones, rendering chromatin heritably changed in its expressibility. E3 ubiquitin- protein ligase activity is enhanced by BMI1/PCGF4. Acts as the main E3 ubiquitin ligase on histone H2A of the PRC1 complex, while RING1 may rather act as a modulator of RNF2/RING2 activity
Polycomb protein SCMH1 (SCMH1, UniProt Q96GD3). Associates with Polycomb group (PcG) multiprotein complexes; the complex class is required to maintain the transcriptionally repressive state of some genes.
SWI/SNF-related matrix-associated actin-dependent regulator of chromatin subfamily A member 5 (SMARCA5, UniProt O60264), EC 3.6.4.-. Helicase that possesses intrinsic ATP-dependent nucleosome-remodeling activity. Complexes containing SMARCA5 are capable of forming ordered nucleosome arrays on chromatin; this may require intact histone H4 tails. Also required for replication of pericentric heterochromatin in S-phase specifically in conjunction with BAZ1A. Probably plays a role in repression of polI dependent transcription of the rDNA locus, through the recruitment of the SIN3/HDAC1 corepressor complex to the rDNA promoter. Essential component of the WICH complex, a chromatin remodeling complex that mobilizes nucleosomes and reconfigures irregular chromatin to a regular nucleosomal array structure. The WICH complex regulates the transcription of various genes, has a role in RNA polymerase I and RNA polymerase III transcription, mediates the histone H2AX phosphorylation at 'Tyr-142', and is involved in the maintenance of chromatin structures during DNA replication processes. Essential component of the NoRC (nucleolar remodeling complex) complex, a complex that mediates silencing of a fraction of rDNA by recruiting histone-modifying enzymes and DNA methyltransferases, leading to heterochromatin formation and transcriptional silencing.
Transcriptional repressor protein YY1 (YY1, UniProt P25490). Multifunctional transcription factor that exhibits positive and negative control on a large number of cellular and viral genes by binding to sites overlapping the transcription start site. Binds to the consensus sequence 5'-CCGCCATNTT-3'; some genes have been shown to contain a longer binding motif allowing enhanced binding; the initial CG dinucleotide can be methylated greatly reducing the binding affinity. The effect on transcription regulation is depending upon the context in which it binds and diverse mechanisms of action include direct activation or repression, indirect activation or repression via cofactor recruitment, or activation or repression by disruption of binding sites or conformational DNA changes. Its activity is regulated by transcription factors and cytoplasmic proteins that have been shown to abrogate or completely inhibit YY1-mediated activation or repression. For example, it acts as a repressor in absence of adenovirus E1A protein but as an activator in its presence. Acts synergistically with the SMAD1 and SMAD4 in bone morphogenetic protein (BMP)-mediated cardiac-specific gene expression (PubMed:15329343). Binds to SMAD binding elements (SBEs) (5'-GTCT/AGAC-3') within BMP response element (BMPRE) of cardiac activating regions. May play an important role in development and differentiation. Proposed to recruit the PRC2/EED-EZH2 complex to target genes that are transcriptional repressed. Involved in DNA repair. In vitro, binds to DNA recombination intermediate structures (Holliday junctions).